Organism: Homo sapiens

Receptors in cell-cell communication lists:
PTPRS (Receptor-type tyrosine-protein phosphatase S): listed by ConnectomeDB2025, LIANA consensus, connectomeDB2020; plasma membrane ligand; inferred from the human pair; PMID 23345436, 21262467
PTPRD (Receptor-type tyrosine-protein phosphatase delta): listed by LIANA consensus, connectomeDB2020; plasma membrane ligand; PMID 23345436
PTPRF (Receptor-type tyrosine-protein phosphatase F): listed by LIANA consensus, connectomeDB2020; plasma membrane ligand; PMID 23345436
CRTAM (Cytotoxic and regulatory T-cell molecule): listed by Cellinker (via LIANA)
NTF3 (Neurotrophin-3): listed by HPMR (via LIANA); most lists have ligand and receptor the other way round
SIGLEC7 (Sialic acid-binding Ig-like lectin 7): listed by Cellinker (via LIANA)
SIGLEC8 (Sialic acid-binding Ig-like lectin 8): listed by Cellinker (via LIANA)

Ligand: NTRK3
Protein name: NT-3 growth factor receptor